References for The Curli Fiber Subunit Porin, CgsA, CsgG (CsgG) Family (TC 1.B.48)

Barnhart, M.M. and M.R. Chapman. (2006). Curli biogenesis and function. Annu. Rev. Microbiol. 60: 131-147.
Chapman, M.R., L.S. Robinson, and S.J. Hultgren. (2003). Escherichia coli's how-to guide for forming amyloid. A.S.M. News. 69:121-126.
Chapman, M.R., L.S. Robinson, J.S. Pinkner, R. Roth, J. Heuser, M. Hammar, S. Normark, and S.J. Hultgren. (2002). Role of Escherichia coli curli operons in directing amyloid fiber formation. Science 295: 851-855.
Epstein, E.A., M.A. Reizian, and M.R. Chapman. (2009). Spatial clustering of the curlin secretion lipoprotein requires curli fiber assembly. J. Bacteriol. 191: 608-615.
Fowler, D.M., A.V. Koulov, W.E. Balch, and J.W. Kelly. (2007). Functional amyloid--from bacteria to humans. Trends. Biochem. Sci. 32: 217-224.
Goyal, P., P.V. Krasteva, N. Van Gerven, F. Gubellini, I. Van den Broeck, A. Troupiotis-Tsaïlaki, W. Jonckheere, G. Péhau-Arnaudet, J.S. Pinkner, M.R. Chapman, S.J. Hultgren, S. Howorka, R. Fronzes, and H. Remaut. (2014). Structural and mechanistic insights into the bacterial amyloid secretion channel CsgG. Nature 516: 250-253.
Loferer, H., M. Hammar, and S. Normark. (1997). Availability of the fibre subunit CsgA and the nucleator protein CsgB during assembly of fibronectin-binding curli is limited by the intracellular concentration of the novel lipoprotein CsgG. Mol. Microbiol. 26: 11-23.
Pham, C.L., A.H. Kwan, and M. Sunde. (2014). Functional amyloid: widespread in Nature, diverse in purpose. Essays Biochem 56: 207-219.
Robinson, L.S., E.M. Ashman, S.J. Hultgren, and M.R. Chapman. (2006). Secretion of curli fibre subunits is mediated by the outer membrane-localized CsgG protein. Mol. Microbiol. 59: 870-881.
Schnaider, L., S. Tan, P.R. Singh, F. Capuano, A.J. Scott, R. Hambley, L. Lu, H. Yang, E.J. Wallace, H. Jo, and W.F. DeGrado. (2024). SuFEx Chemistry Enables Covalent Assembly of a 280-kDa 18-Subunit Pore-Forming Complex. J. Am. Chem. Soc. 146: 25047-25057.
Smith, J.F., T.P. Knowles, C.M. Dobson, C.E. Macphee, and M.E. Welland. (2006). Characterization of the nanoscale properties of individual amyloid fibrils. Proc. Natl. Acad. Sci. USA 103: 15806-15811.
Taylor, J.D., Y. Zhou, P.S. Salgado, A. Patwardhan, M. McGuffie, T. Pape, G. Grabe, E. Ashman, S.C. Constable, P.J. Simpson, W.C. Lee, E. Cota, M.R. Chapman, and S.J. Matthews. (2011). Atomic resolution insights into curli fiber biogenesis. Structure 19: 1307-1316.